Serplulimab (USAN/INN)
KEGG drug D12751
Also called: Hetronifly (TN)

[Properties]
- Formula: C6388H9830N1690O2000S44
- Exact mass: 143624.7155
- Mol weight: 143713.46
- Type: Peptide Monoclonal antibody
- Sequence: (Heavy chain) QVQLVESGGG LVKPGGSLRL SCAASGFTFS NYGMSWIRQA PGKGLEWVST ISGGGSNIYY ADSVKGRFTI SRDNAKNSLY LQMNSLRAED TAVYYCVSYY YGIDFWGQGT SVTVSSASTK GPSVFPLAPC SRSTSESTAA LGCLVKDYFP EPVTVSWNSG ALTSGVHTFP AVLQSSGLYS LSSVVTVPSS SLGTKTYTCN VDHKPSNTKV DKRVESKYGP PCPPCPAPEF LGGPSVFLFP PKPKDTLMIS RTPEVTCVVV DVSQEDPEVQ FNWYVDGVEV HNAKTKPREE QFNSTYRVVS VLTVLHQDWL NGKEYKCKVS NKGLPSSIEK TISKAKGQPR EPQVYTLPPS QEEMTKNQVS LTCLVKGFYP SDIAVEWESN GQPENNYKTT PPVLDSDGSF FLYSRLTVDK SRWQEGNVFS CSVMHEALHN HYTQKSLSLS LGK (Light chain) DIQMTQSPSS LSASVGDRVT ITCKASQDVT TAVAWYQQKP GKAPKLLIYW ASTRHTGVPS RFSGSGSGTD FTLTISSLQP EDFATYYCQQ HYTIPWTFGG GTKLEIKRTV AAPSVFIFPP SDEQLKSGTA SVVCLLNNFY PREAKVQWKV DNALQSGNSQ ESVTEQDSKD STYSLSSTLT LSKADYEKHK VYACEVTHQG LSSPVTKSFN RGEC (Disulfide bridge: H22-H96, H130-L214, H143-H199, H222-H'222, H225-H'225, H257-H317, H363-H421, H'22-H'96, H'130-L'214, H'143-H'199, H'257-H'317, H'363-H'421, L23-L88, L134-L194, L'23-L'88, L'134-L'194)

[Efficacy]
- Antineoplastic, Immune checkpoint inhibitor, Anti-PD-1 antibody

[Targets]
- PDCD1 (PD1, CD279)

[Pathways of the targets]
- Cell adhesion molecule (CAM) interaction (hsa04514)
- T cell receptor signaling pathway (hsa04660)
- PD-L1 expression and PD-1 checkpoint pathway in cancer (hsa05235)

[Networks]
- TCR/BCR signaling (nt06537)

[Class]
- Antineoplastic
- DG02938  Immune checkpoint inhibitor

[Classification]
- Anatomical Therapeutic Chemical (ATC) classification > L ANTINEOPLASTIC AND IMMUNOMODULATING AGENTS > L01 ANTINEOPLASTIC AGENTS > L01F MONOCLONAL ANTIBODIES AND ANTIBODY DRUG CONJUGATES > L01FF PD-1/PD-L1 (Programmed cell death protein 1/death ligand 1) inhibitors > L01FF12 Serplulimab
- Drug groups > Antineoplastic > DG02938  Immune checkpoint inhibitor
- Target-based classification of drugs > Cell surface molecules and ligands > Other cell surface molecules > Immune checkpoints > PDCD1 (PD1, CD279)
- New drug approvals in Europe [br08329.html] > European public assessment reports (EPAR) authorised medicine
- New drug approvals in the USA, Europe and Japan [br08328.html] > Approval dates by FDA, EMA and PMDA

[Comment]
- ATC code: L01FF12

[Cross-references]
- CAS: 2231029-82-4
- PubChem: 497621164
